Organism: Homo sapiens
Source: PhosphoSitePlus regulatory sites

Modified sites with a known effect (3):
- S326 phosphorylation: RRVPRVSsEPPASIR | function: protein degradation | process: cell cycle regulation; carcinogenesis, induced | note: plays a role in chromosomal segregation | PMID 26138431
- S383 phosphorylation: LSAFRPWsPAVSASE | function: protein degradation | process: cell cycle regulation; carcinogenesis, induced | note: plays a role in chromosomal segregation | PMID 26138431
- T458 phosphorylation: QPRKRKLtVDTPGAP | function: protein degradation | process: transcription, altered | note: reduces the activation of TGF-beta signaling | PMID 19875456

Protein: SKI (SKI proto-oncogene)
Protein type: Cell cycle regulation; Oncoprotein; Transcription, coactivator/corepressor; Ubiquitin conjugating system
UniProt: P12755
